NR2C2: pathway-derived functional interactions
Reactome functional interaction network. Organism: Homo sapiens.

NR2C2 acts on [expression control] ABL1, IL4I1, IRF8, PRAME, SERPINF2, SPI1, ZNF595, ZNF718.
NR2C2 inhibits (-) and is acted on by [activation, inhibition] AR.
NR2C2 is acted on by [expression control] E2F1.
NR2C2 is functionally linked, without direction, to [same complex, shared input] MED1, NCOR1, NCOR2.